Target: RTCA
Organism: Homo sapiens
Identifier: O00442
Protein name: RNA 3'-terminal phosphate cyclase

Regulation collected from pathway and interaction resources:
E2F4 (Transcription factor E2F4) regulates transcription of RTCA [HTRIdb; PMID 17531812]
hsa-let-7a targets the mRNA of RTCA [miRecords; PMID 19939273]
hsa-let-7c-3p targets the mRNA of RTCA [miRecords; PMID 19939273]
hsa-let-7c-5p targets the mRNA of RTCA [miRecords; PMID 19939273]

Intercellular roles and location: intracellular